One subsystem of Moore2023 - Gloeocapsopsis dulcis model  (BioModels MODEL2303050001), a genome-scale metabolic model of Gloeocapsopsis dulcis: 3 reactions.
The model assigns no subsystems; reactions are grouped by the KEGG pathway of their KEGG reaction, so a group may be only a fragment of its pathway.

- NAD + Glycerol ⇌ NADH + H+ + Glycerone in the cytosol. glycerol:NAD+ 2-oxidoreductase (EC 1.1.1.6), no gene assigned.
- NAD + Glycerol ⇌ NADH + H+ + D-Glyceraldehyde in the cytosol. Glycerol:NAD+ oxidoreductase (EC 1.1.1.1, 1.1.1.-, 1.1.1.72, 1.1.1.21), no gene assigned.
- H2O + NAD + D-Glyceraldehyde → NADH + 2 H+ + Glycerate in the cytosol. D-Glyceraldehyde:NAD+ oxidoreductase (EC 1.2.1.3), no gene assigned.

Subsystem: Glycerolipid metabolism